Caption: CircRNAs in NF-κB pathway. NF-κB controls inflammation, cancer cell proliferation and survival. There are 4 circRNAs (circGLIS2/miR-671, ciRS‐7/miR-7, cZNF292, and circANKRD12) that are significantly upregulated and 2 circRNAs (circRNA-000911/miR-449a and circC3P1/miR-4641) that are downregulated. Their functions coupled with miRNAs in the pathway are indicated in the figure
Paper: Circular RNAs regulate cancer-related signaling pathways and serve as potential diagnostic biomarkers for human cancers. Pranavi Garlapati, et al. Cancer Cell Int. 2021;21:317. PMC8220689, F3
Pathway figure: Circular RNAs regulate cancer-related signaling pathways and serve as potential diagnostic biomarkers for human cancers
